thioflavin T
Ovis aries, Comparative Toxicogenomics Database, MeSH C009462

Thioflavin T binds to protein:
- PRNP (PMID 16777497)

Thioflavin T binds to protein polymorphism:
- PRNP (PMID 16777497)

Interactions in context:
- [Copper binds to PRNP protein polymorphism] which binds to thioflavin T (PMID 16777497)
- [Zinc binds to PRNP protein polymorphism] which binds to thioflavin T (PMID 16777497)
